Ortholog: CD109 antigen
KEGG ortholog K06530
Symbol: CD109

## Functional classification
  KEGG Orthology (KO) > Brite Hierarchies > Protein families: metabolism > Peptidases and inhibitors
  KEGG Orthology (KO) > Brite Hierarchies > Protein families: signaling and cellular processes > CD molecules
  Peptidases and inhibitors > Peptidase inhibitors > Family I39: alpha2M family
  CD molecules > Proteins

## Genes in model organisms
  Homo sapiens (human): CD109
  Mus musculus (house mouse): Cd109
  Drosophila melanogaster (fruit fly): Tep4, Tep1, Tep2, Tep3
  Caenorhabditis elegans (nematode): tep-1
  Rattus norvegicus (rat): Cd109
  Danio rerio (zebrafish): cd109

## Cross-references
  GO: 0004867

## References
  Lin M et al. Cell surface antigen CD109 is a novel member of the alpha(2) macroglobulin/C3, C4, C5 family of thioester-containing proteins. Blood 99:1683-91 (2002) PMID:11861284
